Reaction: NAD+ + H2O + (2R,4S)-2,4-Diaminopentanoate <-> NADH + H+ + NH3 + 2-Amino-4-oxopentanoate (SABIO-RK)